Mucosal-associated invariant T (MAIT) cell activation
Mucosal-Associated Invariant T Cells: New Insights into Antigen Recognition and Activation. Xingxing Xiao, et al. Front Immunol. 2017;8:1540. PMC5686390, F1

Mechanisms of mucosal-associated invariant T (MAIT) cell activation. (A) MAIT cells are activated by microbes that utilize a riboflavin biosynthetic pathway in an MR1-dependent manner. This activation can be enhanced when infected cells produce IL-12 and IL-18. (B) MAIT cells are activated by cytokines (IL-12 and IL-18) in an MR1-independent manner. These cytokines can be produced by inflammatory cells in non-infectious diseases (B1) or infected cells in viral disease (B2). (C) MAIT cells are activated by superantigen (SAg) in a T cell receptor (TCR)β-dependent manner (1) and/or cytokine-mediated (2 and 5) pathway, then upregulate inhibitory receptors such as lymphocyte-activation gene 3 (LAG-3), and then are anergized (3) to subsequent bacterial challenge (4).

Possible Homo sapiens genes, matched automatically to the figure's text: APC, MR1, SAG, LAG3
Possible Mus musculus genes, matched automatically to the figure's text: Apc, Mr1, Sag
